KRTAP10-8: innate immunity interactions
Curated in InnateDB. Organism: Homo sapiens.

- AES interacts with KRTAP10-8 (physical association). two hybrid, PMID 25416956
- ALDH3B1 interacts with KRTAP10-8 (physical association). two hybrid, PMID 25416956
- ALPI interacts with KRTAP10-8 (physical association). two hybrid, PMID 25416956
- BMP7 interacts with KRTAP10-8 (physical association). two hybrid, PMID 25416956